Organism: Cyanobacteria
Source: RegPrecise 3
Regulator type: RNA regulatory element
Genomes: Synechococcus elongatus PCC 7942 (1 genes); Synechocystis sp. PCC 6803 (1 genes); Cyanothece sp. PCC 8801 (1 genes); Cyanothece sp. ATCC 51142 (2 genes); Prochlorococcus marinus str. MIT 9313 (3 genes); Thermosynechococcus elongatus BP-1 (2 genes); Trichodesmium erythraeum IMS101 (1 genes); Synechococcus sp. JA-3-3Ab (1 genes); Cyanothece sp. PCC 7425 (3 genes)

Regulated gene orthologs, most conserved first:
- IF17 (Glutamine synthetase inactivating factor IF17): 7 of 9 genomes (Synpcc7942_2529, sll1515, cce_2638, tll0165 (deprecated), Tery_3029, CYA_0922, Cyan7425_4644)
- cce_1045 (hypothetical protein): 2 of 9 genomes (PCC8801_4348, cce_1045)
- glnK (Nitrogen regulatory protein P-II): 1 of 9 genomes (PMT1481)

Regulog: glnA - Cyanobacteria
Biological process: Nitrogen assimilation
Effector: L-glutamine
Regulator family: RF01739
